One subsystem of iECW_1372, a genome-scale metabolic model of Escherichia coli W: 326 reactions and 242 genes (part 1 of 2).

- 2-octadecanoyl-sn-glycerol 3-phosphate [periplasm] -> 2-octadecanoyl-sn-glycerol 3-phosphate [cytosol]. 2-Acyl-sn-glycero-3-phosphatidate (n-C18:0) transporter via facilitated diffusion (periplasm), encoded by lplT.
- 2-octadec-11-enoyl-sn-glycerol 3-phosphate [periplasm] -> 2-octadec-11-enoyl-sn-glycerol 3-phosphate [cytosol]. 2-Acyl-sn-glycero-3-phosphatidate (n-C18:1) transporter via facilitated diffusion (periplasm), encoded by lplT.
- 2-Acyl-sn-glycero-3-phosphoethanolamine (n-C12:0) [periplasm] -> 2-Acyl-sn-glycero-3-phosphoethanolamine (n-C12:0) [cytosol]. 2-Acyl-sn-glycero-3-phosphoethanolamine (n-C12:0) transporter via facilitated diffusion (periplasm), encoded by lplT.
- 2-Acyl-sn-glycero-3-phosphoethanolamine (n-C14:0) [periplasm] -> 2-Acyl-sn-glycero-3-phosphoethanolamine (n-C14:0) [cytosol]. 2-Acyl-sn-glycero-3-phosphoethanolamine (n-C14:0) transporter via facilitated diffusion (periplasm), encoded by lplT.
- 2-Acyl-sn-glycero-3-phosphoethanolamine (n-C14:1) [periplasm] -> 2-Acyl-sn-glycero-3-phosphoethanolamine (n-C14:1) [cytosol]. 2-Acyl-sn-glycero-3-phosphoethanolamine (n-C14:1) transporter via facilitated diffusion (periplasm), encoded by lplT.
- 2-Acyl-sn-glycero-3-phosphoethanolamine (n-C16:0) [periplasm] -> 2-Acyl-sn-glycero-3-phosphoethanolamine (n-C16:0) [cytosol]. 2-Acyl-sn-glycero-3-phosphoethanolamine (n-C16:0) transporter via facilitated diffusion (periplasm), encoded by lplT.
- 2-Acyl-sn-glycero-3-phosphoethanolamine (n-C16:1) [periplasm] -> 2-Acyl-sn-glycero-3-phosphoethanolamine (n-C16:1) [cytosol]. 2-Acyl-sn-glycero-3-phosphoethanolamine (n-C16:1) transporter via facilitated diffusion (periplasm), encoded by lplT.
- 2-Acyl-sn-glycero-3-phosphoethanolamine (n-C18:0) [periplasm] -> 2-Acyl-sn-glycero-3-phosphoethanolamine (n-C18:0) [cytosol]. 2-Acyl-sn-glycero-3-phosphoethanolamine (n-C18:0) transporter via facilitated diffusion (periplasm), encoded by lplT.
- 2-Acyl-sn-glycero-3-phosphoethanolamine (n-C18:1) [periplasm] -> 2-Acyl-sn-glycero-3-phosphoethanolamine (n-C18:1) [cytosol]. 2-Acyl-sn-glycero-3-phosphoethanolamine (n-C18:1) transporter via facilitated diffusion (periplasm), encoded by lplT.
- 1,2-Diacyl-sn-glycerol (didodecanoyl, n-C12:0) [periplasm] -> 1,2-Diacyl-sn-glycerol (didodecanoyl, n-C12:0) [cytosol]. 1,2 diacylglycerol transport via flipping (periplasm to cytoplasm, n-C12:0), no gene assigned.
- 2-Acyl-sn-glycero-3-phosphoglycerol (n-C12:0) [periplasm] -> 2-Acyl-sn-glycero-3-phosphoglycerol (n-C12:0) [cytosol]. 2-Acyl-sn-glycero-3-phosphoglycerol (n-C12:0) transporter via facilitated diffusion (periplasm), encoded by lplT.
- 2-Acyl-sn-glycero-3-phosphoglycerol (n-C14:0) [periplasm] -> 2-Acyl-sn-glycero-3-phosphoglycerol (n-C14:0) [cytosol]. 2-Acyl-sn-glycero-3-phosphoglycerol (n-C14:0) transporter via facilitated diffusion (periplasm), encoded by lplT.
- 2-Acyl-sn-glycero-3-phosphoglycerol (n-C14:1) [periplasm] -> 2-Acyl-sn-glycero-3-phosphoglycerol (n-C14:1) [cytosol]. 2-Acyl-sn-glycero-3-phosphoglycerol (n-C14:1) transporter via facilitated diffusion (periplasm), encoded by lplT.
- 1,2-Diacyl-sn-glycerol (ditetradecanoyl, n-C14:0) [periplasm] -> 1,2-Diacyl-sn-glycerol (ditetradecanoyl, n-C14:0) [cytosol]. 1,2 diacylglycerol transport via flipping (periplasm to cytoplasm, n-C14:0), no gene assigned.
- 1,2-Diacyl-sn-glycerol (ditetradec-7-enoyl, n-C14:1) [periplasm] -> 1,2-Diacyl-sn-glycerol (ditetradec-7-enoyl, n-C14:1) [cytosol]. 1,2 diacylglycerol transport via flipping (periplasm to cytoplasm, n-C14:1), no gene assigned.
- 1,2-Diacyl-sn-glycerol (dihexadecanoyl, n-C16:0) [periplasm] -> 1,2-Diacyl-sn-glycerol (dihexadecanoyl, n-C16:0) [cytosol]. 1,2 diacylglycerol transport via flipping (periplasm to cytoplasm, n-C16:0), no gene assigned.
- 2-Acyl-sn-glycero-3-phosphoglycerol (n-C16:0) [periplasm] -> 2-Acyl-sn-glycero-3-phosphoglycerol (n-C16:0) [cytosol]. 2-Acyl-sn-glycero-3-phosphoglycerol (n-C16:0) transporter via facilitated diffusion (periplasm), encoded by lplT.
- 1,2-Diacyl-sn-glycerol (dihexadec-9-enoyl, n-C16:1) [periplasm] -> 1,2-Diacyl-sn-glycerol (dihexadec-9-enoyl, n-C16:1) [cytosol]. 1,2 diacylglycerol transport via flipping (periplasm to cytoplasm, n-C16:1), no gene assigned.
- 2-Acyl-sn-glycero-3-phosphoglycerol (n-C16:1) [periplasm] -> 2-Acyl-sn-glycero-3-phosphoglycerol (n-C16:1) [cytosol]. 2-Acyl-sn-glycero-3-phosphoglycerol (n-C16:1) transporter via facilitated diffusion (periplasm), encoded by lplT.
- 2-Acyl-sn-glycero-3-phosphoglycerol (n-C18:0) [periplasm] -> 2-Acyl-sn-glycero-3-phosphoglycerol (n-C18:0) [cytosol]. 2-Acyl-sn-glycero-3-phosphoglycerol (n-C18:0) transporter via facilitated diffusion (periplasm), encoded by lplT.
- 2-Acyl-sn-glycero-3-phosphoglycerol (n-C18:1) [periplasm] -> 2-Acyl-sn-glycero-3-phosphoglycerol (n-C18:1) [cytosol]. 2-Acyl-sn-glycero-3-phosphoglycerol (n-C18:1) transporter via facilitated diffusion (periplasm), encoded by lplT.
- 1,2-Diacyl-sn-glycerol (dioctadecanoyl, n-C18:0) [periplasm] -> 1,2-Diacyl-sn-glycerol (dioctadecanoyl, n-C18:0) [cytosol]. 1,2 diacylglycerol transport via flipping (periplasm to cytoplasm, n-C18:0), no gene assigned.
- 1,2-Diacyl-sn-glycerol (dioctadec-11-enoyl, n-C18:1) [periplasm] -> 1,2-Diacyl-sn-glycerol (dioctadec-11-enoyl, n-C18:1) [cytosol]. 1,2 diacylglycerol transport via flipping (periplasm to cytoplasm, n-C18:1), no gene assigned.
- (R)-Propane-1,2-diol [periplasm] <-> (R)-Propane-1,2-diol [cytosol]. (R)-Propane-1,2-diol facilitated transport (periplasm), no gene assigned.
- (S)-Propane-1,2-diol [periplasm] <-> (S)-Propane-1,2-diol [cytosol]. (S)-Propane-1,2-diol facilitated transport (periplasm), no gene assigned.
- 1,4-alpha-D-glucan [periplasm] + ATP [cytosol] + H2O [cytosol] -> 1,4-alpha-D-glucan [cytosol] + ADP [cytosol] + H+ [cytosol] + Phosphate [cytosol]. 1,4-alpha-D-glucan transport via ABC system (periplasm), encoded by malE and malF and malG and malK.
- 2,3-diaminopropionate [periplasm] + H+ [periplasm] -> 2,3-diaminopropionate [cytosol] + H+ [cytosol]. 2,3-diaminopropionate transport in via proton symport, no gene assigned.
- 2-dodecanoyl-sn-glycerol 3-phosphate [periplasm] -> 2-dodecanoyl-sn-glycerol 3-phosphate [cytosol]. 2-Acyl-sn-glycero-3-phosphatidate (n-C12:0) transporter via facilitated diffusion (periplasm), encoded by lplT.
- 2-tetradecanoyl-sn-glycerol 3-phosphate [periplasm] -> 2-tetradecanoyl-sn-glycerol 3-phosphate [cytosol]. 2-Acyl-sn-glycero-3-phosphatidate (n-C14:0) transporter via facilitated diffusion (periplasm), encoded by lplT.
- 2-tetradec-7-enoyl-sn-glycerol 3-phosphate [periplasm] -> 2-tetradec-7-enoyl-sn-glycerol 3-phosphate [cytosol]. 2-Acyl-sn-glycero-3-phosphatidate (n-C14:1) transporter via facilitated diffusion (periplasm), encoded by lplT.
- 2-hexadecanoyl-sn-glycerol 3-phosphate [periplasm] -> 2-hexadecanoyl-sn-glycerol 3-phosphate [cytosol]. 2-Acyl-sn-glycero-3-phosphatidate (n-C16:0) transporter via facilitated diffusion (periplasm), encoded by lplT.
- 2-hexadec-9-enoyl-sn-glycerol 3-phosphate [periplasm] -> 2-hexadec-9-enoyl-sn-glycerol 3-phosphate [cytosol]. 2-Acyl-sn-glycero-3-phosphatidate (n-C16:1) transporter via facilitated diffusion (periplasm), encoded by lplT.
- 3-Hydroxypropanoate [cytosol] + H+ [cytosol] -> 3-Hydroxypropanoate [periplasm] + H+ [periplasm]. 3-hydroxypropionate transport via proton symport (periplasm), no gene assigned.
- Acetaldehyde [periplasm] <-> Acetaldehyde [cytosol]. Acetaldehyde reversible transport (periplasm), spontaneous (no gene).
- 5-Dehydro-D-gluconate [periplasm] + H+ [periplasm] <-> 5-Dehydro-D-gluconate [cytosol] + H+ [cytosol]. 5-Dehydro-D-gluconate transport via proton symport, reversible (periplasm), encoded by idnT.
- 5-Methylthio-D-ribose [cytosol] + H+ [cytosol] -> 5-Methylthio-D-ribose [periplasm] + H+ [periplasm]. 5-Methylthio-D-ribose transport via proton symport (periplasm), no gene assigned.
- N-Acetyl-D-glucosamine [periplasm] + Phosphoenolpyruvate [cytosol] -> N-Acetyl-D-glucosamine 6-phosphate [cytosol] + Pyruvate [cytosol]. N-Acetyl-D-glucosamine transport via PEP:Pyr PTS  (periplasm), encoded by (crr and ptsG and ptsH and ptsI) or (nagE and ptsH and ptsI).
- H+ [periplasm] + Pyruvate [periplasm] <-> H+ [cytosol] + Pyruvate [cytosol]. Pyruvate reversible transport via proton symport (periplasm), no gene assigned.
- N-Acetyl-D-mannosamine [periplasm] + Phosphoenolpyruvate [cytosol] -> N-Acetyl-D-mannosamine 6-phosphate [cytosol] + Pyruvate [cytosol]. N-acetyl-D-mannosamine transport via PTS  (periplasm), encoded by manX and manY and manZ and ptsH and ptsI.
- N-Acetylmuramate [periplasm] + Phosphoenolpyruvate [cytosol] -> N-acetylmuramate 6-phosphate [cytosol] + Pyruvate [cytosol]. N-acetylmuramate transport via PEP:Pyr PTS (periplasm), encoded by crr and murP and ptsH and ptsI.
- N-Acetylneuraminate [periplasm] + H+ [periplasm] -> N-Acetylneuraminate [cytosol] + H+ [cytosol]. N-acetylneuraminate proton symport (periplasm), encoded by nanT.
- O-Acetyl-L-serine [cytosol] -> O-Acetyl-L-serine [periplasm]. O-Acetyl-L-serine export via facilitated transport, encoded by eamB or eamA.
- Acetate [periplasm] + H+ [periplasm] <-> Acetate [cytosol] + H+ [cytosol]. Acetate reversible transport via proton symport (periplasm), no gene assigned.
- Acetate [periplasm] + Sodium [periplasm] -> Acetate [cytosol] + Sodium [cytosol]. Na+/Acetate symport (periplasm), encoded by actP.
- Adenine [periplasm] + H+ [periplasm] <-> Adenine [cytosol] + H+ [cytosol]. Adenine transport via proton symport (reversible) (periplasm), encoded by xanP or yieG.
- 2-Oxoglutarate [periplasm] + H+ [periplasm] <-> 2-Oxoglutarate [cytosol] + H+ [cytosol]. 2-oxoglutarate reversible transport via symport (periplasm), encoded by kgtP.
- D-Alanyl-D-alanine [periplasm] + ATP [cytosol] + H2O [cytosol] -> ADP [cytosol] + D-Alanyl-D-alanine [cytosol] + H+ [cytosol] + Phosphate [cytosol]. D-alanyl-D-alanine (DalaDala) transport via ABC system (periplasm), encoded by (ddpA and ddpB and ddpC and ddpD and ddpF) or (dppA and dppB and dppC and dppD and dppF).
- Adenosine [periplasm] + H+ [periplasm] -> Adenosine [cytosol] + H+ [cytosol]. Adenosine transport in via proton symport (periplasm), encoded by nupG or nupC.
- Adenosylcobalamin [periplasm] + ATP [cytosol] + H2O [cytosol] -> Adenosylcobalamin [cytosol] + ADP [cytosol] + H+ [cytosol] + Phosphate [cytosol]. Adenosylcobalamin transport via ABC system (periplasm), encoded by btuC and btuD and btuF.
- L-Alanine [periplasm] + ATP [cytosol] + H2O [cytosol] -> ADP [cytosol] + L-Alanine [cytosol] + H+ [cytosol] + Phosphate [cytosol]. L-alanine transport via ABC system (periplasm), encoded by livF and livG and livH and livJ and livM.
- L-Alanine [periplasm] + H+ [periplasm] <-> L-Alanine [cytosol] + H+ [cytosol]. L-alanine transport in via proton symport (periplasm), no gene assigned.
- L-Alanine [periplasm] + H+ [periplasm] -> L-Alanine [cytosol] + H+ [cytosol]. L-alanine transport in via proton symport (periplasm), encoded by cycA.
- L-Alanine [periplasm] + Sodium [periplasm] -> L-Alanine [cytosol] + Sodium [cytosol]. L-alanine transport in via sodium symport (periplasm), encoded by yaaJ.
- Allantoin [periplasm] + H+ [periplasm] <-> Allantoin [cytosol] + H+ [cytosol]. Allantoin transport in via proton symport (periplasm), encoded by ybbW.
- L-Asparagine [periplasm] + ATP [cytosol] + H2O [cytosol] -> ADP [cytosol] + L-Asparagine [cytosol] + H+ [cytosol] + Phosphate [cytosol]. L-asparagine transport via ABC system (periplasm), no gene assigned.
- L-Asparagine [periplasm] + H+ [periplasm] <-> L-Asparagine [cytosol] + H+ [cytosol]. L-asparagine reversible transport via proton symport (periplasm), encoded by ansP.
- Arsenite [cytosol] + ATP [cytosol] + H2O [cytosol] -> ADP [cytosol] + Arsenite [periplasm] + H+ [cytosol] + Phosphate [cytosol]. Arsenite efflux via ATP hydrolysis (periplasm) (EC 3.6.3.16), encoded by arsB.
- ATP [cytosol] + Cobinamide [periplasm] + H2O [cytosol] -> ADP [cytosol] + Cobinamide [cytosol] + H+ [cytosol] + Phosphate [cytosol]. Cobinamide transport via ABC system (uptake, periplasm) (EC 3.6.3.33), encoded by btuC and btuD and btuF.
- ATP [cytosol] + Cob(I)alamin [periplasm] + H2O [cytosol] -> ADP [cytosol] + Cob(I)alamin [cytosol] + H+ [cytosol] + Phosphate [cytosol]. Cob(1)alamin transport via ABC system (periplasm) (EC 3.6.3.33), encoded by btuC and btuD and btuF.
- L-Aspartate [periplasm] + ATP [cytosol] + H2O [cytosol] -> ADP [cytosol] + L-Aspartate [cytosol] + H+ [cytosol] + Phosphate [cytosol]. L-aspartate transport via ABC system (periplasm) (EC 3.6.3.21), encoded by gltI and gltJ and gltK and gltL.
- L-Aspartate [periplasm] + H+ [periplasm] <-> L-Aspartate [cytosol] + H+ [cytosol]. L-aspartate transport in via proton symport (periplasm), no gene assigned.
- L-Aspartate [periplasm] + 2 H+ [periplasm] -> L-Aspartate [cytosol] + 2 H+ [cytosol]. Aspartate transport via proton symport (2 H) (periplasm), encoded by dctA.
- L-Aspartate [periplasm] + 3 H+ [periplasm] -> L-Aspartate [cytosol] + 3 H+ [cytosol]. L-asparate transport via proton symport (3 H) (periplasm), encoded by dcuA or dcuB.
- L-Aspartate [periplasm] + H+ [periplasm] -> L-Aspartate [cytosol] + H+ [cytosol]. L-aspartate transport in via proton symport (periplasm), encoded by gltP.
- Beta-Alanine [periplasm] + H+ [periplasm] -> Beta-Alanine [cytosol] + H+ [cytosol]. Beta-alanine transport in via proton symport (periplasm), encoded by cycA.
- ATP [cytosol] + Cys Gly [periplasm] + H2O [cytosol] -> ADP [cytosol] + Cys Gly [cytosol] + H+ [cytosol] + Phosphate [cytosol]. L-Cysteinylglycine (Cys-Gly) transport via ABC system (periplasm), encoded by dppA and dppB and dppC and dppD and dppF.
- ATP [cytosol] + Choline [periplasm] + H2O [cytosol] -> ADP [cytosol] + Choline [cytosol] + H+ [cytosol] + Phosphate [cytosol]. Choline transport via ABC system (periplasm), encoded by yehW and yehX and yehY and osmF.
- Choline [periplasm] + H+ [periplasm] -> Choline [cytosol] + H+ [cytosol]. Choline transport via proton symport (periplasm), encoded by betT or yeaV.
- Biotin [periplasm] + H+ [periplasm] -> Biotin [cytosol] + H+ [cytosol]. Biotin transport via proton symport (periplasm), no gene assigned.
- ATP [cytosol] + Butanesulfonate [periplasm] + H2O [cytosol] -> ADP [cytosol] + Butanesulfonate [cytosol] + H+ [cytosol] + Phosphate [cytosol]. Butanesulfonate transport via ABC system (periplasm), encoded by (ssuA and ssuB and ssuC) or (tauA and tauB and tauC).
- N,N'-diacetylchitobiose [periplasm] + Phosphoenolpyruvate [cytosol] -> Diacetylchitobiose-6-phosphate [cytosol] + Pyruvate [cytosol]. Chitobiose transport via PEP:Pyr PTS (periplasm), encoded by ptsI.
- CO2 [periplasm] <-> CO2 [cytosol]. CO2 transporter via diffusion (periplasm), spontaneous (no gene).
- ATP [cytosol] + Coprogen [periplasm] + H2O [cytosol] -> ADP [cytosol] + Coprogen [cytosol] + H+ [cytosol] + Phosphate [cytosol]. Coprogen transport via ABC system (periplasm), encoded by fhuB and fhuC and fhuD.
- Cyanate [periplasm] + H+ [periplasm] -> Cyanate [cytosol] + H+ [cytosol]. Cyanate transport via proton symport (periplasm), encoded by cynX.
- ATP [cytosol] + D-Cysteine [periplasm] + H2O [cytosol] -> ADP [cytosol] + D-Cysteine [cytosol] + H+ [cytosol] + Phosphate [cytosol]. D-cysteine uptake via ABC system (periplasm), no gene assigned.
- ATP [cytosol] + L-Carnitine [periplasm] + H2O [cytosol] -> ADP [cytosol] + L-Carnitine [cytosol] + H+ [cytosol] + Phosphate [cytosol]. L-carnitine transport via ABC system (periplasm), encoded by proV and proW and proX.
- L-Carnitine [periplasm] + H+ [periplasm] <-> L-Carnitine [cytosol] + H+ [cytosol]. L-carnitine outward transport (H+ antiport), encoded by proP.
- L-Carnitine [periplasm] + Gamma-butyrobetaine [cytosol] -> L-Carnitine [cytosol] + Gamma-butyrobetaine [periplasm]. Carnitine/butyrobetaine antiporter (periplasm), encoded by caiT.
- Cytidine [periplasm] + H+ [periplasm] -> Cytidine [cytosol] + H+ [cytosol]. Cytidine transport in via proton symport (periplasm), encoded by nupC or nupG.
- Aerobactin [periplasm] + ATP [cytosol] + H2O [cytosol] -> ADP [cytosol] + Aerobactin [cytosol] + H+ [cytosol] + Phosphate [cytosol]. Aerobactin transport via ABC system (periplasm), encoded by fhuB and fhuC and fhuD.
- Cytosine [periplasm] + H+ [periplasm] -> Cytosine [cytosol] + H+ [cytosol]. Cytosine transport in via proton symport (periplasm), encoded by codB.
- H+ [periplasm] + D-Lactate [periplasm] <-> H+ [cytosol] + D-Lactate [cytosol]. D-lactate transport via proton symport (periplasm), encoded by lldP or entD.
- ATP [cytosol] + Crotonobetaine [periplasm] + H2O [cytosol] -> ADP [cytosol] + Crotonobetaine [cytosol] + H+ [cytosol] + Phosphate [cytosol]. Crotonobetaine transport via ABC system (periplasm), encoded by proV and proW and proX.
- Crotonobetaine [periplasm] + H+ [periplasm] <-> Crotonobetaine [cytosol] + H+ [cytosol]. Cronobetaine outward transport (H+ antiport), encoded by proP.
- Deoxyadenosine [periplasm] + H+ [periplasm] -> Deoxyadenosine [cytosol] + H+ [cytosol]. Deoxyadenosine transport in via proton symport (periplasm), encoded by nupG or nupC.
- D-Alanine [periplasm] + H+ [periplasm] -> D-Alanine [cytosol] + H+ [cytosol]. D-alanine transport in via proton symport (periplasm), encoded by cycA.
- Arbutin [periplasm] + Phosphoenolpyruvate [cytosol] -> Arbutin 6-phosphate [cytosol] + Pyruvate [cytosol]. Arbutin transport via PEP:Pyr PTS (periplasm), encoded by (bglF and ptsH and ptsI) or (ascF and ptsH and ptsI).
- Meso-2,6-Diaminoheptanedioate [periplasm] + ATP [cytosol] + H2O [cytosol] -> Meso-2,6-Diaminoheptanedioate [cytosol] + ADP [cytosol] + H+ [cytosol] + Phosphate [cytosol]. M-diaminopimelic acid ABC transport (periplasm), no gene assigned.
- Deoxycytidine [periplasm] + H+ [periplasm] -> Deoxycytidine [cytosol] + H+ [cytosol]. Deoxycytidine transport in via proton symport (periplasm), encoded by nupC or nupG.
- 2-Dehydro-3-deoxy-D-gluconate [periplasm] + H+ [periplasm] <-> 2-Dehydro-3-deoxy-D-gluconate [cytosol] + H+ [cytosol]. 2-dehydro-3-deoxy-D-gluconate transport via proton symport, reversible (periplasm), encoded by kdgT.
- Deoxyinosine [periplasm] + H+ [periplasm] -> Deoxyinosine [cytosol] + H+ [cytosol]. Deoxyinosine transport in via proton symport (periplasm), encoded by nupG.
- Deoxyguanosine [periplasm] + H+ [periplasm] -> Deoxyguanosine [cytosol] + H+ [cytosol]. Deoxyguanosine transport in via proton symport (periplasm), encoded by nupG.
- Dimethyl sulfoxide [periplasm] <-> Dimethyl sulfoxide [cytosol]. Dimethyl sulfoxide transport via diffusion (periplasm), spontaneous (no gene).
- Dihydroxyacetone [periplasm] <-> Dihydroxyacetone [cytosol]. Dihydroxyacetone transport via facilitated diffusion (periplasm), no gene assigned.
- H+ [periplasm] + D-Serine [periplasm] -> H+ [cytosol] + D-Serine [cytosol]. D-serine transport in via proton symport (periplasm), encoded by cycA.
- Deoxyuridine [periplasm] + H+ [periplasm] -> Deoxyuridine [cytosol] + H+ [cytosol]. Deoxyuridine transport in via proton symport (periplasm), encoded by nupG or nupC.
- Formaldehyde [periplasm] <-> Formaldehyde [cytosol]. Formaldehyde transport via diffusion (periplasm), spontaneous (no gene).
- Ethanolamine [periplasm] + H+ [periplasm] -> Ethanolamine [cytosol] + H+ [cytosol]. Ethanolamine transport in via proton symport, no gene assigned.
- ATP [cytosol] + Ethanesulfonate [periplasm] + H2O [cytosol] -> ADP [cytosol] + Ethanesulfonate [cytosol] + H+ [cytosol] + Phosphate [cytosol]. Ethanesulfonate transport via ABC system (periplasm), encoded by ssuA and ssuB and ssuC.
- Ethanol [periplasm] <-> Ethanol [cytosol]. Ethanol reversible transport via diffusion (periplasm), spontaneous (no gene).
- D-Fructose 6-phosphate [periplasm] + 2 Phosphate [cytosol] -> D-Fructose 6-phosphate [cytosol] + 2 Phosphate [periplasm]. Fructose-6-phosphate transport via phosphate antiport (periplasm), encoded by uhpT.
- D-Fructose [periplasm] + Phosphoenolpyruvate [cytosol] -> D-Fructose 1-phosphate [cytosol] + Pyruvate [cytosol]. D-fructose transport via PEP:Pyr PTS (periplasm), encoded by fruA and fruB and ptsH and ptsI.
- L-Fucose [periplasm] + H+ [periplasm] <-> L-Fucose [cytosol] + H+ [cytosol]. L-fucose transport via proton symport (periplasm), encoded by fucP.
- Fumarate [periplasm] + 2 H+ [periplasm] -> Fumarate [cytosol] + 2 H+ [cytosol]. Fumarate transport via proton symport (2 H) (periplasm), encoded by dctA.
- Fumarate [periplasm] + 3 H+ [periplasm] -> Fumarate [cytosol] + 3 H+ [cytosol]. Fumarate transport via proton symport (3 H) (periplasm), encoded by dcuA or dcuB or dcuC.
- L-Galactonate [periplasm] + H+ [periplasm] -> L-Galactonate [cytosol] + H+ [cytosol]. L-galactonate transport via proton symport (periplasm), encoded by yjjL.
- D-Galactonate [periplasm] + H+ [periplasm] -> D-Galactonate [cytosol] + H+ [cytosol]. D-galactonate transport via proton symport (periplasm), encoded by dgoT.
- D-Galactarate [periplasm] + H+ [periplasm] <-> D-Galactarate [cytosol] + H+ [cytosol]. D-galactarte transport via proton symport, reversible (periplasm), encoded by gudP or garP.
- Galactitol [periplasm] + Phosphoenolpyruvate [cytosol] -> Galactitol 1-phosphate [cytosol] + Pyruvate [cytosol]. Galactitol transport via PEP:Pyr PTS (periplasm), encoded by gatA and gatB and gatC and ptsH and ptsI.
- D-Galacturonate [periplasm] + H+ [periplasm] <-> D-Galacturonate [cytosol] + H+ [cytosol]. D-galacturonate transport via proton symport, reversible (periplasm), encoded by exuT.
- ATP [cytosol] + Sn-Glycero-3-phosphocholine [periplasm] + H2O [cytosol] -> ADP [cytosol] + Sn-Glycero-3-phosphocholine [cytosol] + H+ [cytosol] + Phosphate [cytosol]. Sn-glycerol-3-phosphocholine transport via ABC system (periplasm), encoded by ugpA and ugpB and ugpC and ugpE.
- ATP [cytosol] + D-Galactose [periplasm] + H2O [cytosol] -> ADP [cytosol] + D-Galactose [cytosol] + H+ [cytosol] + Phosphate [cytosol]. D-galactose transport via ABC system (periplasm) (EC 3.6.3.17), encoded by (mglA and mglB and mglC) or (yjfF and ytfQ and ytfR and ytfT).
- D-Galactose [periplasm] + H+ [periplasm] -> D-Galactose [cytosol] + H+ [cytosol]. D-galactose transport in via proton symport (periplasm), encoded by galP.
- D-Glucosamine 6-phosphate [periplasm] + 2 Phosphate [cytosol] -> D-Glucosamine 6-phosphate [cytosol] + 2 Phosphate [periplasm]. D-Glucosamine 6-phosphate transport via phosphate antiport (periplasm), encoded by uhpT.
- D-Glucosamine [periplasm] + Phosphoenolpyruvate [cytosol] -> D-Glucosamine 6-phosphate [cytosol] + Pyruvate [cytosol]. D-glucosamine transport via PEP:Pyr PTS (periplasm), encoded by manX and manY and manZ and ptsH and ptsI.
- ATP [cytosol] + Sn-Glycero-3-phosphoethanolamine [periplasm] + H2O [cytosol] -> ADP [cytosol] + Sn-Glycero-3-phosphoethanolamine [cytosol] + H+ [cytosol] + Phosphate [cytosol]. Sn-glycerol-3-phosphoethanolamine transport via ABC system (periplasm), encoded by ugpA and ugpB and ugpC and ugpE.
- ATP [cytosol] + Glycerophosphoglycerol [periplasm] + H2O [cytosol] -> ADP [cytosol] + Glycerophosphoglycerol [cytosol] + H+ [cytosol] + Phosphate [cytosol]. Sn-glycerol-3-phosphoglycerol transport via ABC system (periplasm), encoded by ugpA and ugpB and ugpC and ugpE.
- ATP [cytosol] + Sn-Glycero-3-phospho-1-inositol [periplasm] + H2O [cytosol] -> ADP [cytosol] + Sn-Glycero-3-phospho-1-inositol [cytosol] + H+ [cytosol] + Phosphate [cytosol]. Sn-glycerol-3-phosphoethanolamine transport via ABC system (periplasm), encoded by ugpA and ugpB and ugpC and ugpE.
- ATP [cytosol] + Glycerophosphoserine [periplasm] + H2O [cytosol] -> ADP [cytosol] + Glycerophosphoserine [cytosol] + H+ [cytosol] + Phosphate [cytosol]. Sn-glycerol-3-phosphoserine transport via ABC system (periplasm), encoded by ugpA and ugpB and ugpC and ugpE.
- D-Glucose 6-phosphate [periplasm] + 2 Phosphate [cytosol] -> D-Glucose 6-phosphate [cytosol] + 2 Phosphate [periplasm]. Glucose-6-phosphate transport via phosphate antiport (periplasm), encoded by uhpT.
- D-Gluconate [periplasm] + H+ [periplasm] <-> D-Gluconate [cytosol] + H+ [cytosol]. D-gluconate transport via proton symport, reversible (periplasm), encoded by gntP or gntU or gntT or idnT.
- Enterochelin [cytosol] + H+ [periplasm] -> Enterochelin [periplasm] + H+ [cytosol]. Enterochelin transport (secretion), encoded by entS.
- D-Glucuronate [periplasm] + H+ [periplasm] <-> D-Glucuronate [cytosol] + H+ [cytosol]. D-glucuronate transport via proton symport, reversible (periplasm), encoded by kdgT or exuT.
- D-Glucarate [periplasm] + H+ [periplasm] <-> D-Glucarate [cytosol] + H+ [cytosol]. D-glucarate transport via proton symport, reversible (periplasm), encoded by garP or gudP.
- ATP [cytosol] + D-Glucose [periplasm] + H2O [cytosol] -> ADP [cytosol] + D-Glucose [cytosol] + H+ [cytosol] + Phosphate [cytosol]. D-glucose transport via ABC system (periplasm) (EC 3.6.3.17), encoded by mglA and mglB and mglC.
- D-Glucose [periplasm] + Phosphoenolpyruvate [cytosol] -> D-Glucose 6-phosphate [cytosol] + Pyruvate [cytosol]. D-glucose transport via PEP:Pyr PTS (periplasm), encoded by (crr and malX and ptsH and ptsI) or (crr and ptsG and ptsH and ptsI) or (manX and manY and manZ and ptsH and ptsI).
- Glycolate [periplasm] + H+ [periplasm] <-> Glycolate [cytosol] + H+ [cytosol]. Glycolate transport via proton symport, reversible (periplasm), encoded by lldP or entD.
- D-Glucose [periplasm] + H+ [periplasm] -> D-Glucose [cytosol] + H+ [cytosol]. D-glucose transport in via proton symport (periplasm), encoded by galP.
- Glycolate [periplasm] + Sodium [periplasm] -> Glycolate [cytosol] + Sodium [cytosol]. Glycolate transport via sodium symport (periplasm), encoded by actP.
- ATP [cytosol] + L-Glutamine [periplasm] + H2O [cytosol] -> ADP [cytosol] + L-Glutamine [cytosol] + H+ [cytosol] + Phosphate [cytosol]. L-glutamine transport via ABC system (periplasm) (EC 3.6.3.21), encoded by glnH and glnP and glnQ.
- Glycerol [cytosol] <-> Glycerol [periplasm]. Glycerol transport via channel (periplasm), encoded by glpF (can also be spontaneous).
- Glycine [periplasm] + H+ [periplasm] -> Glycine [cytosol] + H+ [cytosol]. Glycine transport in via proton symport (periplasm), encoded by cycA or yeaV.
- Glycine [periplasm] + H+ [periplasm] <-> Glycine [cytosol] + H+ [cytosol]. Glycine transport in via proton symport (periplasm), no gene assigned.
- Glycine [periplasm] + Sodium [periplasm] -> Glycine [cytosol] + Sodium [cytosol]. Glycine transport in via sodium symport (periplasm), encoded by yaaJ.
- ATP [cytosol] + L-Glutamate [periplasm] + H2O [cytosol] -> ADP [cytosol] + L-Glutamate [cytosol] + H+ [cytosol] + Phosphate [cytosol]. L-glutamate transport via ABC system (periplasm) (EC 3.6.3.21), encoded by gltI and gltJ and gltK and gltL.
- 4-Aminobutanoate [cytosol] + L-Glutamate [periplasm] <-> 4-Aminobutanoate [periplasm] + L-Glutamate [cytosol]. 4-aminobutyrate/glutamate antiport (periplasm), encoded by gadC.
- 4-Aminobutanoate [periplasm] + H+ [periplasm] -> 4-Aminobutanoate [cytosol] + H+ [cytosol]. 4-aminobutyrate transport in via proton symport (periplasm), encoded by gabP.
- L-Glutamate [periplasm] + H+ [periplasm] <-> L-Glutamate [cytosol] + H+ [cytosol]. L-glutamate transport via proton symport, reversible (periplasm), encoded by gltP.
- L-Glutamate [periplasm] + Sodium [periplasm] -> L-Glutamate [cytosol] + Sodium [cytosol]. Na+/glutamate symport (periplasm), encoded by gltS.
- D-Glyceraldehyde [periplasm] <-> D-Glyceraldehyde [cytosol]. Glyceraldehyde facilitated diffusion (periplasm), encoded by glpF.
- ATP [cytosol] + Glycine betaine [periplasm] + H2O [cytosol] -> ADP [cytosol] + Glycine betaine [cytosol] + H+ [cytosol] + Phosphate [cytosol]. Glycine betaine transport via ABC system (periplasm), encoded by yehW and yehX and yehY and osmF.
- Glycine betaine [periplasm] + H+ [periplasm] -> Glycine betaine [cytosol] + H+ [cytosol]. Glycine betaine transport via proton symport (periplasm), encoded by yeaV or proP.
- ATP [cytosol] + Glycerol 2-phosphate [periplasm] + H2O [cytosol] -> ADP [cytosol] + Glycerol 2-phosphate [cytosol] + H+ [cytosol] + Phosphate [cytosol]. Sn-Glycerol 2-phosphate transport via ABC system (periplasm), encoded by ugpA and ugpB and ugpC and ugpE.
- ATP [cytosol] + Glycerol 3-phosphate [periplasm] + H2O [cytosol] -> ADP [cytosol] + Glycerol 3-phosphate [cytosol] + H+ [cytosol] + Phosphate [cytosol]. Sn-Glycerol 3-phosphate transport via ABC system (periplasm) (EC 3.6.3.20), encoded by ugpA and ugpB and ugpC and ugpE.
- Glycerol 3-phosphate [periplasm] + Phosphate [cytosol] -> Glycerol 3-phosphate [cytosol] + Phosphate [periplasm]. Glycerol-3-phosphate : phosphate antiporter (periplasm), encoded by glpT.
- Guanosine [periplasm] + H+ [periplasm] -> Guanosine [cytosol] + H+ [cytosol]. Guanosine transport in via proton symport (periplasm), encoded by nupG.
- (R)-Glycerate [periplasm] + H+ [periplasm] <-> (R)-Glycerate [cytosol] + H+ [cytosol]. D-glycerate transport via proton symport, reversible (periplasm), encoded by gudP or garP.
- Guanine [periplasm] + H+ [periplasm] -> Guanine [cytosol] + H+ [cytosol]. Guanine transport in via proton symport (periplasm), encoded by xanP.
- Guanine [periplasm] <-> Guanine [cytosol]. Guanine transport via diffusion (periplasm), no gene assigned.
- 3-(3-hydroxy-phenyl)propionate [periplasm] + H+ [periplasm] <-> 3-(3-hydroxy-phenyl)propionate [cytosol] + H+ [cytosol]. 3-(3-hydroxyphenyl)propionate transport via proton symport, reversible (periplasm), encoded by mhpT.
- H2O [periplasm] <-> H2O [cytosol]. H2O transport via diffusion (periplasm), encoded by aqpZ (can also be spontaneous).
- Hydrogen sulfide [cytosol] -> Hydrogen sulfide [periplasm]. H2s transport (periplasm), spontaneous (no gene).
- Hydrogen [periplasm] <-> Hydrogen [cytosol]. Hydrogen transport diffusion (periplasm), spontaneous (no gene).
- Hypoxanthine [periplasm] <-> Hypoxanthine [cytosol]. Hypoxanthine transport (periplasm), no gene assigned.
- 3-hydroxycinnamic acid [periplasm] + H+ [periplasm] <-> 3-hydroxycinnamic acid [cytosol] + H+ [cytosol]. 3-hydroxycinnamic acid transport via proton symport, reversible (periplasm), encoded by mhpT.
- H+ [periplasm] + L-Idonate [periplasm] <-> H+ [cytosol] + L-Idonate [cytosol]. L-idonate transport via proton symport, reversible (periplasm) (EC 3.6.3), encoded by idnT.
- ATP [cytosol] + H2O [cytosol] + L-Isoleucine [periplasm] -> ADP [cytosol] + H+ [cytosol] + L-Isoleucine [cytosol] + Phosphate [cytosol]. L-isoleucine transport via ABC system (periplasm), encoded by livF and livG and livH and livJ and livM.
- H+ [periplasm] + L-Isoleucine [periplasm] <-> H+ [cytosol] + L-Isoleucine [cytosol]. L-isoleucine reversible transport via proton symport (periplasm), encoded by brnQ.
- ATP [cytosol] + H2O [cytosol] + L-Histidine [periplasm] -> ADP [cytosol] + H+ [cytosol] + L-Histidine [cytosol] + Phosphate [cytosol]. L-histidine transport via ABC system (periplasm) (EC 3.6.3.21), encoded by hisJ and hisM and hisP and hisQ.
- H+ [periplasm] + L-Histidine [periplasm] <-> H+ [cytosol] + L-Histidine [cytosol]. L-histidine reversible transport via proton symport (periplasm), encoded by aroP.
- H+ [periplasm] + L-Homoserine [cytosol] -> H+ [cytosol] + L-Homoserine [periplasm]. L-homoserineserine efflux via proton symport, encoded by rhtA or rhtB.
- Myo-Inositol [periplasm] + Sodium [periplasm] -> Myo-Inositol [cytosol] + Sodium [cytosol]. Na+/myo-inositol symporter (periplasm), encoded by yidK.
- ATP [cytosol] + H2O [cytosol] + L-Leucine [periplasm] -> ADP [cytosol] + H+ [cytosol] + L-Leucine [cytosol] + Phosphate [cytosol]. L-leucine transport via ABC system (periplasm), encoded by (livF and livG and livH and livJ and livM) or (livF and livG and livH and livK and livM).
- H+ [periplasm] + L-Leucine [periplasm] <-> H+ [cytosol] + L-Leucine [cytosol]. L-leucine reversible transport via proton symport (periplasm), encoded by brnQ.
- H+ [periplasm] + Inosine [periplasm] -> H+ [cytosol] + Inosine [cytosol]. Inosine transport in via proton symport (periplasm), encoded by nupG.
- ATP [cytosol] + H2O [cytosol] + Isethionic acid [periplasm] -> ADP [cytosol] + H+ [cytosol] + Isethionic acid [cytosol] + Phosphate [cytosol]. Isethionate transport via ABC system (periplasm), encoded by (tauA and tauB and tauC) or (ssuA and ssuB and ssuC).
- ATP [cytosol] + H2O [cytosol] + KDO(2)-lipid IV(A) [cytosol] -> ADP [cytosol] + H+ [cytosol] + KDO(2)-lipid IV(A) [periplasm] + Phosphate [cytosol]. KDO(2)-lipid IV A transport via ABC system (periplasm), encoded by msbA.

Subsystem: Transport, Inner Membrane